MNXR137875: 3-(3'-methylthio)propylmalate oxidoreductase (decarboxylating)

Reaction: CO2 + 2-Oxo-6-methylthiohexanoic acid = 3-(3-methylsulfanyl)propylmalate
Not balanced or not checked.
EC numbers: 1.1.1.-

The same reaction in each source database:
- ModelSEED rxn14182 (3-(3'-methylthio)propylmalate oxidoreductase (decarboxylating); R08625): 3-(3'-Methylthio)propylmalate = CO2 + H+ + 2-Oxo-6-methylthiohexanoic acid
- ModelSEED rxn27014 (RXNQT-4165.d; 3-(3'-methylthio)propylmalate oxidoreductase (decarboxylating)): 3-(3'-Methylthio)propylmalate = CO2 + H+ + 2-Oxo-6-methylthiohexanoic acid
